ZNF668: pathway-derived functional interactions
Reactome functional interaction network. Organism: Homo sapiens.

- ZNF668 is acted on by [expression control] EGR1, FOSL1, GABPA, ZNF263.